Receptor: ITGA3+ITGB1
Organism: Homo sapiens

Ligands in cell-cell communication lists:
1. FN1 (Fibronectin): listed by CellChatDB (via LIANA), CellChatDB v2, CellPhoneDB (via LIANA), Cellinker (via LIANA), LIANA consensus, OmniPath ligrecextra; FN1 signalling; ecm-receptor; KEGG: hsa04512; PMID 33731188, 9733622
2. THBS1 (Thrombospondin-1): listed by CellChatDB (via LIANA), CellChatDB v2, CellPhoneDB (via LIANA), Cellinker (via LIANA), LIANA consensus, OmniPath ligrecextra; THBS signalling; ecm-receptor; KEGG: hsa04512; PMID 12909644, 14699013, 10196234, 15292271
3. COMP (Cartilage oligomeric matrix protein): listed by CellChatDB (via LIANA), CellChatDB v2, Cellinker (via LIANA), LIANA consensus, OmniPath ligrecextra; THBS signalling; ecm-receptor; KEGG: hsa04512; PMID 20019333
4. CSPG4 (Chondroitin sulfate proteoglycan 4): listed by CellChatDB (via LIANA), CellChatDB v2, CellPhoneDB (via LIANA), ICELLNET v2, LIANA consensus; CSPG4 signalling; cell-cell contact; Cell adhesion; PMID 30213051, 11278606
5. LAMA3 (Laminin subunit alpha-3): listed by CellChatDB (via LIANA), CellChatDB v2, CellPhoneDB (via LIANA), LIANA consensus, OmniPath ligrecextra; LAMININ signalling; ecm-receptor; KEGG: hsa04512
6. LAMC2 (Laminin subunit gamma-2): listed by CellChatDB (via LIANA), CellChatDB v2, Cellinker (via LIANA), LIANA consensus, OmniPath ligrecextra; LAMININ signalling; ecm-receptor; KEGG: hsa04512; PMID 10842354
7. RELN (Reelin): listed by CellChatDB (via LIANA), CellChatDB v2, Cellinker (via LIANA), LIANA consensus, OmniPath ligrecextra; RELN signalling; ecm-receptor; KEGG: hsa04512; PMID 10939329
8. THBS2 (Thrombospondin-2): listed by CellChatDB (via LIANA), CellChatDB v2, Cellinker (via LIANA), LIANA consensus, OmniPath ligrecextra; THBS signalling; ecm-receptor; KEGG: hsa04512; PMID 14699013, 12909644, 15292271
9. COL1A1 (Collagen alpha-1(I) chain): listed by CellChatDB (via LIANA), CellChatDB v2, LIANA consensus, OmniPath ligrecextra; COLLAGEN signalling; ecm-receptor; KEGG: hsa04512
10. COL1A2 (Collagen alpha-2(I) chain): listed by CellChatDB (via LIANA), CellChatDB v2, LIANA consensus, OmniPath ligrecextra; COLLAGEN signalling; ecm-receptor; KEGG: hsa04512
11. COL2A1 (Collagen alpha-1(II) chain): listed by CellChatDB (via LIANA), CellChatDB v2, LIANA consensus, OmniPath ligrecextra; COLLAGEN signalling; ecm-receptor; KEGG: hsa04512
12. COL4A1 (Collagen alpha-1(IV) chain): listed by CellChatDB (via LIANA), CellChatDB v2, LIANA consensus, OmniPath ligrecextra; COLLAGEN signalling; ecm-receptor; KEGG: hsa04512
13. COL4A2 (Collagen alpha-2(IV) chain): listed by CellChatDB (via LIANA), CellChatDB v2, LIANA consensus, OmniPath ligrecextra; COLLAGEN signalling; ecm-receptor; KEGG: hsa04512
14. COL4A3 (Collagen alpha-3(IV) chain): listed by CellChatDB (via LIANA), CellChatDB v2, LIANA consensus, OmniPath ligrecextra; COLLAGEN signalling; ecm-receptor; KEGG: hsa04512
15. COL4A4 (Collagen alpha-4(IV) chain): listed by CellChatDB (via LIANA), CellChatDB v2, LIANA consensus, OmniPath ligrecextra; COLLAGEN signalling; ecm-receptor; KEGG: hsa04512
16. COL4A5 (Collagen alpha-5(IV) chain): listed by CellChatDB (via LIANA), CellChatDB v2, LIANA consensus, OmniPath ligrecextra; COLLAGEN signalling; ecm-receptor; KEGG: hsa04512
17. COL4A6 (Collagen alpha-6(IV) chain): listed by CellChatDB (via LIANA), CellChatDB v2, LIANA consensus, OmniPath ligrecextra; COLLAGEN signalling; ecm-receptor; KEGG: hsa04512
18. COL6A1 (Collagen alpha-1(VI) chain): listed by CellChatDB (via LIANA), CellChatDB v2, LIANA consensus, OmniPath ligrecextra; COLLAGEN signalling; ecm-receptor; KEGG: hsa04512
19. COL6A2 (Collagen alpha-2(VI) chain): listed by CellChatDB (via LIANA), CellChatDB v2, LIANA consensus, OmniPath ligrecextra; COLLAGEN signalling; ecm-receptor; KEGG: hsa04512
20. COL6A3 (Collagen alpha-3(VI) chain): listed by CellChatDB (via LIANA), CellChatDB v2, LIANA consensus, OmniPath ligrecextra; COLLAGEN signalling; ecm-receptor; KEGG: hsa04512
21. COL6A5 (Collagen alpha-5(VI) chain): listed by CellChatDB (via LIANA), CellChatDB v2, LIANA consensus, OmniPath ligrecextra; COLLAGEN signalling; ecm-receptor; KEGG: hsa04512
22. COL6A6 (Collagen alpha-6(VI) chain): listed by CellChatDB (via LIANA), CellChatDB v2, LIANA consensus, OmniPath ligrecextra; COLLAGEN signalling; ecm-receptor; KEGG: hsa04512
23. COL9A1 (Collagen alpha-1(IX) chain): listed by CellChatDB (via LIANA), CellChatDB v2, LIANA consensus, OmniPath ligrecextra; COLLAGEN signalling; ecm-receptor; KEGG: hsa04512
24. COL9A2 (Collagen alpha-2(IX) chain): listed by CellChatDB (via LIANA), CellChatDB v2, LIANA consensus, OmniPath ligrecextra; COLLAGEN signalling; ecm-receptor; KEGG: hsa04512
25. COL9A3 (Collagen alpha-3(IX) chain): listed by CellChatDB (via LIANA), CellChatDB v2, LIANA consensus, OmniPath ligrecextra; COLLAGEN signalling; ecm-receptor; KEGG: hsa04512
26. JAM2 (Junctional adhesion molecule B): listed by CellChatDB (via LIANA), CellChatDB v2, Cellinker (via LIANA), LIANA consensus; JAM signalling; cell-cell contact; PMID 12070135
27. LAMA1 (Laminin subunit alpha-1): listed by CellChatDB (via LIANA), CellChatDB v2, LIANA consensus, OmniPath ligrecextra; LAMININ signalling; ecm-receptor; KEGG: hsa04512
28. LAMA2 (Laminin subunit alpha-2): listed by CellChatDB (via LIANA), CellChatDB v2, LIANA consensus, OmniPath ligrecextra; LAMININ signalling; ecm-receptor; KEGG: hsa04512
29. LAMA4 (Laminin subunit alpha-4): listed by CellChatDB (via LIANA), CellChatDB v2, LIANA consensus, OmniPath ligrecextra; LAMININ signalling; ecm-receptor; KEGG: hsa04512
30. LAMA5 (Laminin subunit alpha-5): listed by CellChatDB (via LIANA), CellChatDB v2, LIANA consensus, OmniPath ligrecextra; LAMININ signalling; ecm-receptor; KEGG: hsa04512
31. LAMB1 (Laminin subunit beta-1): listed by CellChatDB (via LIANA), CellChatDB v2, LIANA consensus, OmniPath ligrecextra; LAMININ signalling; ecm-receptor; KEGG: hsa04512
32. LAMB2 (Laminin subunit beta-2): listed by CellChatDB (via LIANA), CellChatDB v2, LIANA consensus, OmniPath ligrecextra; LAMININ signalling; ecm-receptor; KEGG: hsa04512
33. LAMB3 (Laminin subunit beta-3): listed by CellChatDB (via LIANA), CellChatDB v2, LIANA consensus, OmniPath ligrecextra; LAMININ signalling; ecm-receptor; KEGG: hsa04512
34. LAMC1 (Laminin subunit gamma-1): listed by CellChatDB (via LIANA), CellChatDB v2, LIANA consensus, OmniPath ligrecextra; LAMININ signalling; ecm-receptor; KEGG: hsa04512
35. LAMC3 (Laminin subunit gamma-3): listed by CellChatDB (via LIANA), CellChatDB v2, LIANA consensus, OmniPath ligrecextra; LAMININ signalling; ecm-receptor; KEGG: hsa04512
36. THBS3 (Thrombospondin-3): listed by CellChatDB (via LIANA), CellChatDB v2, LIANA consensus, OmniPath ligrecextra; THBS signalling; ecm-receptor; KEGG: hsa04512
37. THBS4 (Thrombospondin-4): listed by CellChatDB (via LIANA), CellChatDB v2, LIANA consensus, OmniPath ligrecextra; THBS signalling; ecm-receptor; KEGG: hsa04512
38. ADAM9 (Disintegrin and metalloproteinase domain-containing protein 9): listed by ICELLNET v2; ECM interaction; PMID 15361064
39. TIMP2 (Metalloproteinase inhibitor 2): listed by ICELLNET v2; Cell adhesion; PMID 12887919